Cadmium Chloride (part 8 of 32)
Mus musculus, Comparative Toxicogenomics Database, MeSH D019256

- [Methylnitronitrosoguanidine co-treated with Cadmium Chloride] results in decreased expression of DLG1 mRNA (PMID 19840844)
- [Cadmium Chloride results in increased abundance of Cadmium] which results in increased expression of DLGAP4 mRNA (PMID 28111341)
- [Cadmium Chloride results in increased abundance of Cadmium] which results in increased expression of DLL4 mRNA (PMID 37236586)
- [Cadmium Chloride results in increased abundance of Cadmium] which results in decreased expression of DMAP1 mRNA (PMID 37236586)
- [Cadmium Chloride results in increased abundance of Cadmium] which results in increased expression of DMD mRNA (PMID 37236586)
- [Cadmium Chloride results in increased abundance of Cadmium] which results in decreased expression of DMGDH mRNA (PMID 37325564)
- [Cadmium Chloride results in increased abundance of Cadmium] which results in decreased expression of DMPK mRNA (PMID 37325564)
- [Cadmium Chloride results in increased abundance of Cadmium] which affects the expression of DMTF1 mRNA (PMID 28111341)
- [Cadmium Chloride results in increased abundance of Cadmium] which results in decreased expression of DMTF1 mRNA (PMID 37236586)
- [Cadmium Chloride results in increased abundance of Cadmium] which results in decreased expression of DMWD mRNA (PMID 37325564)
- [Cadmium Chloride results in increased abundance of Cadmium] which results in decreased expression of DMXL1 mRNA (PMID 37236586)
- [Cadmium Chloride results in increased abundance of Cadmium] which results in decreased expression of DMXL2 mRNA (PMID 37236586)
- [Cadmium Chloride results in increased abundance of Cadmium] which results in decreased expression of DNA2 mRNA (PMID 37236586, 37325564)
- [Cadmium Chloride results in increased abundance of Cadmium] which results in decreased expression of DNAAF10 mRNA (PMID 37236586)
- [Cadmium Chloride results in increased abundance of Cadmium] which results in increased expression of DNAJA2 mRNA (PMID 37325564)
- [Cadmium Chloride results in increased abundance of Cadmium] which results in increased expression of DNAJB1 mRNA (PMID 37236586)
- [Cadmium Chloride results in increased abundance of Cadmium] which results in increased expression of DNAJB2 mRNA (PMID 37236586)
- [Cadmium Chloride results in increased abundance of Cadmium] which results in increased expression of DNAJC10 mRNA (PMID 37325564)
- [Cadmium Chloride results in increased abundance of Cadmium] which results in decreased expression of DNAJC18 mRNA (PMID 37236586)
- [Cadmium Chloride results in increased abundance of Cadmium] which results in increased expression of DNAJC19 mRNA (PMID 37236586)
- [Cadmium Chloride results in increased abundance of Cadmium] which results in decreased expression of DNAJC2 mRNA (PMID 37236586)
- [Cadmium Chloride results in increased abundance of Cadmium] which results in decreased expression of DNAJC21 mRNA (PMID 37236586)
- [Cadmium Chloride results in increased abundance of Cadmium] which results in decreased expression of DNAJC25 mRNA (PMID 37236586)
- [Cadmium Chloride results in increased abundance of Cadmium] which affects the expression of DNAJC28 mRNA (PMID 37236586)
- [Cadmium Chloride results in increased abundance of Cadmium] which results in decreased expression of DNAJC3 mRNA (PMID 37236586)
- [Cadmium Chloride results in increased abundance of Cadmium] which results in decreased expression of DNAJC30 mRNA (PMID 37236586)
- [Cadmium Chloride results in increased abundance of Cadmium] which results in increased expression of DNAJC5 mRNA (PMID 37325564)
- [Cadmium Chloride results in increased abundance of Cadmium] which results in increased expression of DNAJC8 mRNA (PMID 37236586)
- [Cadmium Chloride results in increased abundance of Cadmium] which results in increased expression of DNASE1 mRNA (PMID 37236586)
- [Tetradecanoylphorbol Acetate co-treated with [Cadmium Chloride results in increased abundance of Cadmium]] affects the expression of DNER mRNA (PMID 31904401)
- [Cadmium Chloride results in increased abundance of Cadmium] which results in decreased expression of DNHD1 mRNA (PMID 37325564)
- [Cadmium Chloride results in increased abundance of Cadmium] which results in decreased expression of DNLZ mRNA (PMID 37236586)
- [Cadmium Chloride results in increased abundance of Cadmium] which results in increased expression of DNM1 mRNA (PMID 37325564)
- Acetylcysteine inhibits the reaction [Cadmium Chloride results in increased phosphorylation of DNM1L protein] (PMID 31676320)
- [Cadmium Chloride results in increased abundance of Cadmium] which results in decreased expression of DNM1L mRNA (PMID 37236586)
- [Cadmium Chloride results in increased abundance of Cadmium] which results in increased expression of DNM1L protein (PMID 34952138)
- DNM1L promotes the reaction [Cadmium Chloride results in increased cleavage of PARP1 protein] (PMID 31676320)
- U 0126 inhibits the reaction [Cadmium Chloride results in increased phosphorylation of DNM1L protein] (PMID 31676320)
- [Cadmium Chloride results in increased abundance of Cadmium] which results in increased expression of DNM2 mRNA (PMID 37236586)
- [Cadmium Chloride results in increased abundance of Cadmium] which results in decreased expression of DNMBP mRNA (PMID 37236586)
- [Cadmium Chloride results in increased abundance of Cadmium] which results in decreased expression of DNMT1 mRNA (PMID 28111341)
- [Cadmium Chloride results in increased abundance of Cadmium] which results in increased expression of DNTTIP2 mRNA (PMID 37325564)
- [Cadmium Chloride results in increased abundance of Cadmium] which results in increased expression of DOCK1 mRNA (PMID 37236586)
- [Cadmium Chloride results in increased abundance of Cadmium] which results in increased expression of DOCK8 mRNA (PMID 37236586)
- [Cadmium Chloride results in increased abundance of Cadmium] which results in increased expression of DOCK9 mRNA (PMID 37236586)
- [Cadmium Chloride results in increased abundance of Cadmium] which results in increased expression of DOLPP1 mRNA (PMID 37236586)
- [Cadmium Chloride results in increased abundance of Cadmium] which results in increased expression of DONSON mRNA (PMID 37236586)
- [Cadmium Chloride results in increased abundance of Cadmium] which results in decreased expression of DOP1A mRNA (PMID 37236586)
- [Cadmium Chloride results in increased abundance of Cadmium] which results in increased expression of DOP1B mRNA (PMID 37236586)
- [Cadmium Chloride results in increased abundance of Cadmium] which results in decreased expression of DOXL2 mRNA (PMID 37325564)
- [Cadmium Chloride results in increased abundance of Cadmium] which results in increased expression of DPEP2 mRNA (PMID 37325564)
- [Cadmium Chloride results in increased abundance of Cadmium] which results in decreased expression of DPF3 mRNA (PMID 37236586)
- [Cadmium Chloride results in increased abundance of Cadmium] which results in decreased expression of DPH1 mRNA (PMID 37236586)
- [Cadmium Chloride results in increased abundance of Cadmium] which results in increased expression of DPM3 mRNA (PMID 37236586)
- [Cadmium Chloride results in increased abundance of Cadmium] which results in decreased expression of DPP4 mRNA (PMID 28111341)
- [Cadmium Chloride results in increased abundance of Cadmium] which results in increased expression of DPP4 mRNA (PMID 37236586)
- [Cadmium Chloride results in increased abundance of Cadmium] which results in decreased expression of DPP9 mRNA (PMID 37236586)
- [Cadmium Chloride results in increased abundance of Cadmium] which results in decreased expression of DPPA5A mRNA (PMID 37325564)
- 4-(4-fluorophenyl)-2-(4-hydroxyphenyl)-5-(4-pyridyl)imidazole inhibits the reaction [Cadmium Chloride results in increased expression of DPT protein] (PMID 24909373)
- [Cadmium Chloride results in increased abundance of Cadmium] which results in decreased expression of DPY19L1 mRNA (PMID 37236586)
- [Cadmium Chloride results in increased abundance of Cadmium] which results in increased expression of DPY19L3 mRNA (PMID 37236586)
- [Cadmium Chloride results in increased abundance of Cadmium] which results in decreased expression of DPY19L4 mRNA (PMID 37236586)
- [Cadmium Chloride results in increased abundance of Cadmium] which results in increased expression of DPYS mRNA (PMID 37236586)
- [Cadmium Chloride results in increased abundance of Cadmium] which results in increased expression of DQX1 mRNA (PMID 37236586)
- [Cadmium Chloride results in increased abundance of Cadmium] which results in increased expression of DR1 mRNA (PMID 37325564)
- [Cadmium Chloride results in increased abundance of Cadmium] which results in increased expression of DRAXIN mRNA (PMID 36114956)
- [Cadmium Chloride results in increased abundance of Cadmium] which results in decreased expression of DRD4 mRNA (PMID 37325564)
- [Cadmium Chloride results in increased abundance of Cadmium] which results in decreased expression of DRP2 mRNA (PMID 37325564)
- [Cadmium Chloride results in increased abundance of Cadmium] which results in increased expression of DSC2 mRNA (PMID 37236586)
- [Cadmium Chloride results in increased abundance of Cadmium] which results in increased expression of DSG1C mRNA (PMID 37236586)
- [Cadmium Chloride results in increased abundance of Cadmium] which results in decreased expression of DSTYK mRNA (PMID 28111341)
- [Cadmium Chloride results in increased abundance of Cadmium] which results in increased expression of DSTYK mRNA (PMID 37236586)
- [Cadmium Chloride results in increased abundance of Cadmium] which results in increased expression of DTNA mRNA (PMID 37325564)
- [Cadmium Chloride results in increased abundance of Cadmium] which results in decreased expression of DTX3L mRNA (PMID 37325564)
- [Cadmium Chloride results in increased abundance of Cadmium] which results in increased expression of DTX3L mRNA (PMID 37236586)
- [Cadmium Chloride results in increased abundance of Cadmium] which results in decreased expression of DTX4 mRNA (PMID 37236586)
- [Cadmium Chloride results in increased abundance of Cadmium] which results in increased expression of DUSP10 mRNA (PMID 28111341)
- [Cadmium Chloride results in increased abundance of Cadmium] which results in decreased expression of DUSP16 mRNA (PMID 37236586)
- [Cadmium Chloride results in increased abundance of Cadmium] which results in decreased expression of DUSP8 mRNA (PMID 37236586)
- [Cadmium Chloride results in increased abundance of Cadmium] which affects the expression of DXO mRNA (PMID 37236586)
- [Cadmium Chloride results in increased abundance of Cadmium] which results in decreased expression of DYNLL1 mRNA (PMID 37236586)
- [Cadmium Chloride results in increased abundance of Cadmium] which results in decreased expression of DYNLT2A2 mRNA (PMID 28111341)
- [Cadmium Chloride results in increased abundance of Cadmium] which results in decreased expression of DZIP3 mRNA (PMID 37325564)
- Cadmium Chloride inhibits the reaction [SP1 protein binds to SP3 protein binds to KLF4 protein binds to E2F1 protein binds to NECTIN2 promoter] (PMID 25046863)
- [Cadmium Chloride results in increased abundance of Cadmium] which affects the expression of E2F1 mRNA (PMID 28111341)
- [Cadmium Chloride results in increased abundance of Cadmium] which results in increased expression of EAR1 mRNA (PMID 37325564)
- [Cadmium Chloride results in increased abundance of Cadmium] which results in increased expression of EAR2 mRNA (PMID 37325564)
- [Tetradecanoylphorbol Acetate co-treated with [Cadmium Chloride results in increased abundance of Cadmium]] affects the expression of EAR2 mRNA (PMID 31904401)
- [Cadmium Chloride results in increased abundance of Cadmium] which results in decreased expression of EBNA1BP2 mRNA (PMID 37236586)
- [Cadmium Chloride results in increased abundance of Cadmium] which results in increased expression of ECH1 mRNA (PMID 37236586)
- [Cadmium Chloride results in increased abundance of Cadmium] which results in decreased expression of ECHDC2 mRNA (PMID 37236586)
- [Cadmium Chloride results in increased abundance of Cadmium] which results in increased expression of ECI1 mRNA (PMID 37236586)
- [Cadmium Chloride results in increased abundance of Cadmium] which results in increased oxidation of ECI1 protein (PMID 30529385)
- [Cadmium Chloride results in increased abundance of Cadmium] which results in increased expression of ECPAS mRNA (PMID 28111341)
- [Cadmium Chloride results in increased abundance of Cadmium] which results in decreased expression of EEA1 mRNA (PMID 37236586)
- [Cadmium Chloride results in increased abundance of Cadmium] which results in decreased expression of EEF1D mRNA (PMID 37236586)
- [Cadmium Chloride results in increased abundance of Cadmium] which results in increased expression of EEF1E1 mRNA (PMID 37236586, 37325564)
- [Cadmium Chloride results in increased abundance of Cadmium] which results in increased expression of EEF2K mRNA (PMID 37236586)
- [Cadmium Chloride results in increased abundance of Cadmium] which results in increased expression of EEIG1 mRNA (PMID 37236586)
- [Cadmium Chloride results in increased abundance of Cadmium] which results in increased expression of EEPD1 mRNA (PMID 37236586)
- [Tetradecanoylphorbol Acetate co-treated with [Cadmium Chloride results in increased abundance of Cadmium]] affects the expression of EFEMP1 mRNA (PMID 31904401)
- [Cadmium Chloride results in increased abundance of Cadmium] which results in decreased expression of EFHD1 mRNA (PMID 37325564)
- [Cadmium Chloride results in increased abundance of Cadmium] which affects the expression of EFNB2 mRNA (PMID 36114956)
- [Cadmium Chloride results in increased abundance of Cadmium] which results in increased expression of EFNB2 mRNA (PMID 37236586)
- [Cadmium Chloride results in increased abundance of Cadmium] which results in decreased expression of EFS mRNA (PMID 37325564)
- [Cadmium Chloride results in increased abundance of Cadmium] which results in decreased expression of EFTUD2 mRNA (PMID 37236586)
- 4-(2-aminoethyl)benzenesulfonylfluoride inhibits the reaction [Cadmium Chloride results in increased phosphorylation of and results in increased activity of EGFR protein] (PMID 23376140)
- Acetylcysteine inhibits the reaction [Cadmium Chloride results in increased expression of EGFR mRNA] (PMID 23948867)
- Acetylcysteine inhibits the reaction [Cadmium Chloride results in increased phosphorylation of EGFR protein] (PMID 23948867)
- Cadmium Chloride promotes the reaction [EGFR protein binds to SRC protein] (PMID 23376140)
- Cadmium Chloride promotes the reaction [EGFR protein binds to STAT3 protein] (PMID 23376140)
- [Cadmium Chloride results in increased abundance of Cadmium] which results in decreased expression of EGFR mRNA (PMID 37236586)
- [[Cadmium Chloride results in increased abundance of Reactive Oxygen Species] which results in increased activity of SRC protein] which results in increased activity of EGFR protein (PMID 23376140)
- [[[Cadmium Chloride results in increased abundance of Reactive Oxygen Species] which results in increased activity of SRC protein] which results in increased activity of EGFR protein] which results in increased activity of STAT3 protein (PMID 23376140)
- [[[[Cadmium Chloride results in increased abundance of Reactive Oxygen Species] which results in increased activity of SRC protein] which results in increased activity of EGFR protein] which results in increased activity of STAT3 protein] promotes the reaction [STAT3 protein binds to STAT3 protein] (PMID 23376140)
- Cadmium Chloride results in increased phosphorylation of and results in increased activity of EGFR protein (PMID 23376140)
- Gefitinib inhibits the reaction [Cadmium Chloride results in increased phosphorylation of EGFR protein] (PMID 23948867)
- Resveratrol inhibits the reaction [Cadmium Chloride results in increased phosphorylation of EGFR protein] (PMID 27279585)
- [[RTKI cpd results in decreased activity of EGFR protein] co-treated with [SU 6656 results in decreased activity of SRC protein]] inhibits the reaction [Cadmium Chloride results in increased phosphorylation of and results in increased activity of STAT3 protein] (PMID 23376140)
- [RTKI cpd results in decreased activity of EGFR protein] inhibits the reaction [Cadmium Chloride results in increased expression of MT2 protein] (PMID 23376140)
- [RTKI cpd results in decreased activity of EGFR protein] inhibits the reaction [Cadmium Chloride results in increased phosphorylation of and results in increased activity of MAPK1 protein] (PMID 23376140)
- [RTKI cpd results in decreased activity of EGFR protein] inhibits the reaction [Cadmium Chloride results in increased phosphorylation of and results in increased activity of MAPK3 protein] (PMID 23376140)
- [SU 6656 results in decreased activity of SRC protein] inhibits the reaction [Cadmium Chloride results in increased phosphorylation of and results in increased activity of EGFR protein] (PMID 23376140)
- [Cadmium Chloride results in increased abundance of Cadmium] which results in increased expression of EGR1 mRNA (PMID 37236586)
- [Methylnitronitrosoguanidine co-treated with Cadmium Chloride] results in increased expression of EGR1 mRNA (PMID 19840844)
- [Cadmium Chloride results in increased abundance of Cadmium] which results in increased expression of EGR3 mRNA (PMID 28111341)
- [Cadmium Chloride results in increased abundance of Cadmium] which results in increased expression of EHD2 mRNA (PMID 37236586)
- [Cadmium Chloride results in increased abundance of Cadmium] which results in increased expression of EHD3 mRNA (PMID 37236586)
- [Cadmium Chloride results in increased abundance of Cadmium] which results in increased expression of EHHADH mRNA (PMID 38382403)
- [Cadmium Chloride results in increased abundance of Cadmium] which results in increased expression of EHMT1 mRNA (PMID 37236586)
- [Cadmium Chloride results in increased abundance of Cadmium] which results in decreased expression of EHMT2 mRNA (PMID 37325564)
- [Cadmium Chloride results in increased abundance of Cadmium] which results in increased expression of EHMT2 mRNA (PMID 28111341, 37236586)
- [Cadmium Chloride results in increased abundance of Cadmium] which results in decreased expression of EID2B mRNA (PMID 37236586)
- [Cadmium Chloride results in increased abundance of Cadmium] which results in decreased expression of EIF1A mRNA (PMID 37236586)
- [Cadmium Chloride results in increased abundance of Cadmium] which results in increased expression of EIF1A mRNA (PMID 37325564)
- 4-phenylbutyric acid inhibits the reaction [Cadmium Chloride results in increased phosphorylation of EIF2A protein] (PMID 38242296)
- Acetylcysteine inhibits the reaction [[Cadmium Chloride results in increased abundance of Cadmium] which results in increased phosphorylation of EIF2A protein] (PMID 29373603)
- [Cadmium Chloride results in increased abundance of Cadmium] which results in increased expression of EIF2A protein (PMID 37261864)
- [Cadmium Chloride results in increased abundance of Cadmium] which results in increased phosphorylation of EIF2A protein (PMID 29373603)
- [Cadmium Chloride results in increased abundance of Cadmium] which results in decreased expression of EIF2B2 mRNA (PMID 37236586)
- Phenylbutyrates inhibits the reaction [Cadmium Chloride results in increased expression of EIF2S1 protein modified form] (PMID 21908765)
- [Cadmium Chloride results in increased abundance of Cadmium] which results in increased expression of EIF2S2 mRNA (PMID 37325564)
- [Cadmium Chloride results in increased abundance of Cadmium] which results in decreased expression of EIF3A mRNA (PMID 37236586)
- [Cadmium Chloride results in increased abundance of Cadmium] which results in increased expression of EIF3E mRNA (PMID 37325564)
- [Cadmium Chloride results in increased abundance of Cadmium] which results in decreased expression of EIF3J2 mRNA (PMID 37236586)
- [Cadmium Chloride results in increased abundance of Cadmium] which results in increased expression of EIF3M mRNA (PMID 37325564)
- [Cadmium Chloride results in increased abundance of Cadmium] which results in decreased expression of EIF4A2 mRNA (PMID 28111341)
- [Cadmium Chloride results in increased abundance of Cadmium] which results in decreased expression of EIF4E mRNA (PMID 37236586)
- 1,2-bis(2-aminophenoxy)ethane N,N,N',N'-tetraacetic acid acetoxymethyl ester inhibits the reaction [Cadmium Chloride results in increased phosphorylation of EIF4EBP1 protein] (PMID 21544200)
- Acetylcysteine inhibits the reaction [Cadmium Chloride results in increased phosphorylation of EIF4EBP1 protein] (PMID 24299490)
- [Cadmium Chloride results in increased abundance of Cadmium] which results in decreased expression of EIF4EBP1 mRNA (PMID 37236586)
- Egtazic Acid inhibits the reaction [Cadmium Chloride results in increased phosphorylation of EIF4EBP1 protein] (PMID 21544200)
- Sirolimus inhibits the reaction [Cadmium Chloride results in increased phosphorylation of EIF4EBP1 protein] (PMID 24299490)
- Trifluoperazine inhibits the reaction [Cadmium Chloride results in increased phosphorylation of EIF4EBP1 protein] (PMID 21544200)
- [Cadmium Chloride results in increased abundance of Cadmium] which results in increased expression of EIF4EBP2 mRNA (PMID 37236586)
- [Cadmium Chloride results in increased abundance of Cadmium] which results in decreased expression of EIF4EBP3 mRNA (PMID 37236586)
- [Cadmium Chloride results in increased abundance of Cadmium] which results in decreased expression of EIF4ENIF1 mRNA (PMID 37236586)
- [Cadmium Chloride results in increased abundance of Cadmium] which results in decreased expression of EIF4G2 mRNA (PMID 28111341, 37236586)
- [Cadmium Chloride results in increased abundance of Cadmium] which affects the expression of EIF4G3 mRNA (PMID 28111341)
- [Cadmium Chloride results in increased abundance of Cadmium] which results in decreased expression of EIF4G3 mRNA (PMID 37325564)
- [Cadmium Chloride results in increased abundance of Cadmium] which affects the expression of EIF5 mRNA (PMID 28111341)
- [Cadmium Chloride results in increased abundance of Cadmium] which results in increased expression of EIF5 mRNA (PMID 37325564)
- [Methylnitronitrosoguanidine co-treated with Cadmium Chloride] results in increased expression of EIF5A mRNA (PMID 19840844)
- [Cadmium Chloride results in increased abundance of Cadmium] which results in increased expression of EIF5A2 mRNA (PMID 37325564)
- [Cadmium Chloride results in increased abundance of Cadmium] which results in increased expression of EIF5B mRNA (PMID 28111341)
- [Cadmium Chloride results in increased abundance of Cadmium] which results in decreased expression of ELAVL1 mRNA (PMID 37236586)
- [Cadmium Chloride results in increased abundance of Cadmium] which results in decreased expression of ELF1 mRNA (PMID 28111341)
- [Cadmium Chloride results in increased abundance of Cadmium] which results in decreased expression of ELK4 mRNA (PMID 37236586)
- [Cadmium Chloride results in increased abundance of Cadmium] which results in decreased expression of ELL2 mRNA (PMID 37236586)
- [Cadmium Chloride results in increased abundance of Cadmium] which results in increased expression of ELMO3 mRNA (PMID 37236586)
- [Cadmium Chloride results in increased abundance of Cadmium] which results in decreased expression of ELN mRNA (PMID 37325564)
- [Cadmium Chloride results in increased abundance of Cadmium] which results in decreased expression of ELOC mRNA (PMID 37236586)
- [Cadmium Chloride results in increased abundance of Cadmium] which results in increased expression of ELOF1 mRNA (PMID 37236586)
- [Cadmium Chloride results in increased abundance of Cadmium] which results in increased expression of ELOVL1 mRNA (PMID 28111341, 37236586)
- [Cadmium Chloride results in increased abundance of Cadmium] which results in decreased expression of ELOVL3 mRNA (PMID 37236586)
- [Cadmium Chloride results in increased abundance of Cadmium] which results in increased expression of ELOVL3 mRNA (PMID 38382403)
- [Cadmium Chloride results in increased abundance of Cadmium] which results in decreased expression of ELOVL5 mRNA (PMID 37236586)
- [Cadmium Chloride results in increased abundance of Cadmium] which results in increased expression of ELOVL6 mRNA (PMID 37236586)
- [Cadmium Chloride results in increased abundance of Cadmium] which results in decreased expression of ELP2 mRNA (PMID 37236586)
- [Cadmium Chloride results in increased abundance of Cadmium] which results in increased expression of EMC1 mRNA (PMID 37236586)
- [Cadmium Chloride results in increased abundance of Cadmium] which results in increased expression of EMC10 mRNA (PMID 37236586)
- [Cadmium Chloride results in increased abundance of Cadmium] which results in decreased expression of EMC2 mRNA (PMID 37236586)
- [Cadmium Chloride results in increased abundance of Cadmium] which results in decreased expression of EMC8 mRNA (PMID 37236586)
- [Cadmium Chloride results in increased abundance of Cadmium] which results in increased expression of EMC9 mRNA (PMID 37236586)
- [Cadmium Chloride results in increased abundance of Cadmium] which results in decreased expression of EMG1 mRNA (PMID 37236586)
- [Cadmium Chloride results in increased abundance of Cadmium] which results in decreased expression of EML5 mRNA (PMID 37236586)
- [Cadmium Chloride results in increased abundance of Cadmium] which results in increased expression of EML5 mRNA (PMID 28111341)
- [Cadmium Chloride results in increased abundance of Cadmium] which results in increased expression of EMP2 mRNA (PMID 28111341)
- [Cadmium Chloride results in increased abundance of Cadmium] which results in decreased expression of ENC1 mRNA (PMID 37236586)
- [Cadmium Chloride results in increased abundance of Cadmium] which results in increased expression of ENHO mRNA (PMID 37236586)
- [Cadmium Chloride results in increased abundance of Cadmium] which results in increased expression of ENO1B mRNA (PMID 37236586)
- [Cadmium Chloride results in increased abundance of Cadmium] which results in increased expression of ENPP1 mRNA (PMID 37236586)
- [Cadmium Chloride results in increased abundance of Cadmium] which results in increased expression of ENPP2 mRNA (PMID 37236586)
- [Cadmium Chloride results in increased abundance of Cadmium] which results in decreased expression of ENSA mRNA (PMID 37325564)
- [Cadmium Chloride results in increased abundance of Cadmium] which affects the expression of ENTPD1 mRNA (PMID 37236586)
- [Cadmium Chloride results in increased abundance of Cadmium] which results in increased expression of ENTPD1 mRNA (PMID 37236586)
- [Cadmium Chloride results in increased abundance of Cadmium] which results in increased expression of ENTPD6 mRNA (PMID 37236586)
- [Cadmium Chloride results in increased abundance of Cadmium] which results in increased expression of ENY2 mRNA (PMID 37236586)
- [Cadmium Chloride results in increased abundance of Cadmium] which results in decreased expression of EP400 mRNA (PMID 28111341)
- [Cadmium Chloride results in increased abundance of Cadmium] which results in increased expression of EPAS1 mRNA (PMID 37325564)
- [Cadmium Chloride results in increased abundance of Cadmium] which results in decreased expression of EPB41 mRNA (PMID 37236586)
- [Cadmium Chloride results in increased abundance of Cadmium] which results in increased expression of EPB41L1 mRNA (PMID 37236586)
- [Cadmium Chloride results in increased abundance of Cadmium] which results in decreased expression of EPB41L3 mRNA (PMID 37325564)
- [Cadmium Chloride results in increased abundance of Cadmium] which results in increased expression of EPB41L3 mRNA (PMID 37236586)
- [Cadmium Chloride results in increased abundance of Cadmium] which results in decreased expression of EPCIP mRNA (PMID 28111341)
- [Cadmium Chloride results in increased abundance of Cadmium] which results in increased expression of EPDR1 mRNA (PMID 37325564)
- [Cadmium Chloride results in increased abundance of Cadmium] which results in increased expression of EPHA1 mRNA (PMID 37236586)
- [Cadmium Chloride results in increased abundance of Cadmium] which results in increased expression of EPHA3 mRNA (PMID 37236586)
- [Cadmium Chloride results in increased abundance of Cadmium] which results in increased expression of EPHA8 mRNA (PMID 36114956)
- [Cadmium Chloride results in increased abundance of Cadmium] which results in decreased expression of EPHB3 mRNA (PMID 37325564)
- [Cadmium Chloride results in increased abundance of Cadmium] which results in increased expression of EPHX1 mRNA (PMID 37236586)
- [Cadmium Chloride results in increased abundance of Cadmium] which results in increased expression of EPN2 mRNA (PMID 28111341)
- [Cadmium Chloride results in increased abundance of Cadmium] which results in decreased expression of EPOP mRNA (PMID 37236586)
- [Cadmium Chloride results in increased abundance of Cadmium] which affects the expression of EPPK1 mRNA (PMID 37236586)
- [Cadmium Chloride results in increased abundance of Cadmium] which results in decreased expression of EPRS1 mRNA (PMID 37236586)
- [Cadmium Chloride results in increased abundance of Cadmium] which results in increased expression of EPS15L1 mRNA (PMID 37236586)
